Organism: Neurospora crassa (strain ATCC 24698 / 74-OR23-1A / CBS 708.71 / DSM 1257 / FGSC 987)

Sub-pathway: L-isoleucine from 2-oxobutanoate
Step 2 of 4: Ketol-acid reductoisomerase, mitochondrial, gene ilv-2, UniProt P38674, EC 1.1.1.86
  (2R)-2,3-dihydroxy-3-methylbutanoate + NADP(+) = (2S)-2-acetolactate + NADPH + H(+) [RHEA:22068]
  (2R,3R)-2,3-dihydroxy-3-methylpentanoate + NADP(+) = (S)-2-ethyl-2-hydroxy-3-oxobutanoate + NADPH + H(+) [RHEA:13493]
  Cofactors: Mg(2+)
  Location: Mitochondrion

Pathway: L-isoleucine biosynthesis (amino-acid biosynthesis) in Neurospora crassa (strain ATCC 24698 / 74-OR23-1A / CBS 708.71 / DSM 1257 / FGSC 987).
